MNXR102889: Phospholipase A2 (C18:1,C18:2)

Reaction: (9Z,12Z)-octadecadienoate + Lysophosphatidylcholine (homo sapiens, C18:1) = Phosphatidylcholine (homo sapiens, C18:1, C18:2) + H2O
Not balanced or not checked.
Compounds:
- (9Z,12Z)-octadecadienoate (MNXM1108069; chebi:30245), C18H31O2, charge -1, SMILES CCCCC/C=C\C/C=C\CCCCCCCC(=O)[O-]
- Lysophosphatidylcholine (homo sapiens, C18:1) (MNXM147137; biggM:lpchol_hs_18_1)
- Phosphatidylcholine (homo sapiens, C18:1, C18:2) (MNXM147269; biggM:pchol_hs_18_1_18_2)
- H2O (WATER; mnx:WATER), H2O, charge 0, SMILES [H]O[H]

The same reaction in each source database:
- BiGG PLA2_2_18_1_18_2 (Phospholipase A2 (C18:1,C18:2)): H+ + Linoleic acid (all cis C18:2) n-6 + Lysophosphatidylcholine (homo sapiens, C18:1) = H2O H2O + Phosphatidylcholine (homo sapiens, C18:1, C18:2)
